Organism: Homo sapiens
Source: PhosphoSitePlus regulatory sites

Modified sites with a known effect (1):
- S309 phosphorylation: SYYGRDRsPLRRATA | function: molecular association, regulation; intracellular localization | process: translation, induced | protein binding: AGO2 (disrupted); EIF4A1 (induced) | PMID 17284590; 23897118

Protein: RBM4 (RNA binding motif protein 4)
Protein type: Nuclear receptor co-regulator; Nucleolus; RNA splicing; RNA-binding
UniProt: Q9BWF3
